Type: protein
Organism: Homo sapiens

Targets:
- [this protein] up-regulates Neurogenesis (phenotype) (indirect). PMID 20372059
- [this protein] down-regulates the activity of NOTCH (protein family) by binding. PMID 19503073

Regulator: EGFL7
Identifier: Q9UHF1
Protein name: Epidermal growth factor-like protein 7